Ortholog: nicotinic acetylcholine receptor alpha-3
KEGG ortholog K04805
Symbol: CHRNA3

## Pathways
- Neuroactive ligand-receptor interaction (map04080)
- Neuroactive ligand signaling (map04082)
- Cholinergic synapse (map04725)
- Chemical carcinogenesis - receptor activation (map05207)

## Diseases
- Autonomic bladder dysfunction with impaired pupillary reflex and secondary CAKUT (H02796)

## Functional classification
- KEGG Orthology (KO) > Brite Hierarchies > Protein families: signaling and cellular processes > Ion channels
- Ion channels > Ligand-gated channels > Acetylcholine (nicotinic)

## Genes in model organisms
- Homo sapiens (human): CHRNA3
- Mus musculus (house mouse): Chrna3
- Rattus norvegicus (rat): Chrna3
- Danio rerio (zebrafish): chrna3

## Cross-references
- GO: 0004889 0015464
- TC: 1.A.9.1

## References
- Maus AD et al. Human and rodent bronchial epithelial cells express functional nicotinic acetylcholine receptors. Mol Pharmacol 54:779-88 (1998) PMID:9804613
- Fornasari D et al. Molecular cloning of human neuronal nicotinic receptor alpha 3-subunit. Neurosci Lett 111:351-6 (1990) PMID:2336208
